Paraquat (part 8 of 11)
Mus musculus, Comparative Toxicogenomics Database, MeSH D010269

- [Maneb co-treated with Paraquat] results in decreased expression of TRMT61A mRNA (PMID 36117858)
- [Maneb co-treated with Paraquat] results in decreased expression of TRO mRNA (PMID 36117858)
- 3-bromo-7-nitroindazole inhibits the reaction [[Paraquat co-treated with Maneb] results in increased expression of TRP53 protein] (PMID 23985028)
- crocin inhibits the reaction [Paraquat results in increased expression of TRP53 mRNA] (PMID 31911963)
- [Maneb co-treated with Paraquat] results in increased expression of TRP53 mRNA (PMID 23963992)
- Melatonin inhibits the reaction [[Maneb co-treated with Paraquat] results in increased expression of TRP53 mRNA] (PMID 23963992)
- Melatonin inhibits the reaction [[Paraquat co-treated with Maneb] results in decreased expression of TRP53 protein] (PMID 20964710)
- Melatonin inhibits the reaction [[Paraquat co-treated with Maneb] results in increased activity of TRP53 protein modified form] (PMID 20964710)
- [Paraquat co-treated with Maneb] results in decreased expression of TRP53 protein (PMID 20964710)
- [Paraquat co-treated with Maneb] results in increased activity of TRP53 protein modified form (PMID 20964710)
- [Paraquat co-treated with Maneb] results in increased expression of TRP53 protein (PMID 23985028)
- Silymarin inhibits the reaction [[Maneb co-treated with Paraquat] results in increased expression of TRP53 mRNA] (PMID 23963992)
- Silymarin inhibits the reaction [[Paraquat co-treated with Maneb] results in decreased expression of TRP53 protein] (PMID 20964710)
- Silymarin inhibits the reaction [[Paraquat co-treated with Maneb] results in increased activity of TRP53 protein modified form] (PMID 20964710)
- ST2825 promotes the reaction [Paraquat results in increased phosphorylation of TRP53 protein] (PMID 34811946)
- TRP53 protein results in increased susceptibility to Paraquat (PMID 10969820)
- [Maneb co-treated with Paraquat] results in decreased expression of TRP53BP1 mRNA (PMID 36117858)
- [Maneb co-treated with Paraquat] results in decreased expression of TRPC3 mRNA (PMID 36117858)
- [Maneb co-treated with Paraquat] results in increased expression of TRPC4 mRNA (PMID 36117858)
- [Maneb co-treated with Paraquat] results in decreased expression of TRPM3 mRNA (PMID 36117858)
- [Paraquat co-treated with Maneb] affects the expression of TRPM3 mRNA (PMID 22563483)
- [Maneb co-treated with Paraquat] results in increased expression of TSPAN5 mRNA (PMID 36117858)
- [Maneb co-treated with Paraquat] results in decreased expression of TSPOAP1 mRNA (PMID 36117858)
- [Maneb co-treated with Paraquat] results in decreased expression of TSPYL5 mRNA (PMID 36117858)
- [Maneb co-treated with Paraquat] results in decreased expression of TTC27 mRNA (PMID 36117858)
- [Maneb co-treated with Paraquat] results in increased expression of TTYH3 mRNA (PMID 36117858)
- Levodopa inhibits the reaction [[Maneb co-treated with Paraquat] results in increased expression of TUBA1A protein] (PMID 23562983)
- [Maneb co-treated with Paraquat] results in increased expression of TUBA1A protein (PMID 23562983)
- Minocycline inhibits the reaction [[Maneb co-treated with Paraquat] results in increased expression of TUBA1A protein] (PMID 23562983)
- tetrakis(N-methyl-4-pyridiniumyl)porphine manganese(III) complex inhibits the reaction [[Maneb co-treated with Paraquat] results in increased expression of TUBA1A protein] (PMID 23562983)
- [Paraquat co-treated with Maneb] results in decreased expression of TUBA1B mRNA (PMID 18386188)
- [Maneb co-treated with Paraquat] results in decreased expression of TUBB5 mRNA (PMID 23963992)
- Melatonin inhibits the reaction [[Maneb co-treated with Paraquat] results in decreased expression of TUBB5 mRNA] (PMID 23963992)
- [Paraquat co-treated with Maneb] affects the expression of TUSC1 mRNA (PMID 22563483)
- Silymarin inhibits the reaction [Paraquat results in increased expression of TXNIP protein] (PMID 29054699)
- diphenyleneiodonium inhibits the reaction [Paraquat results in increased activity of TXNRD1 protein] (PMID 17229725)
- [Maneb co-treated with Paraquat] results in decreased expression of TYRO3 mRNA (PMID 36117858)
- Acetylcysteine inhibits the reaction [Paraquat results in increased methylation of UBA7 mRNA] (PMID 34425375)
- [Maneb co-treated with Paraquat] results in decreased expression of UBB mRNA (PMID 23963992)
- Melatonin inhibits the reaction [[Maneb co-treated with Paraquat] results in decreased expression of UBB mRNA] (PMID 23963992)
- Silymarin inhibits the reaction [[Maneb co-treated with Paraquat] results in decreased expression of UBB mRNA] (PMID 23963992)
- [Paraquat co-treated with Maneb] results in increased expression of UBC mRNA (PMID 18386188)
- [Maneb co-treated with Paraquat] results in decreased expression of UBE2V1 mRNA (PMID 36117858)
- [Maneb co-treated with Paraquat] results in decreased expression of UBP1 mRNA (PMID 36117858)
- [Maneb co-treated with Paraquat] results in decreased expression of UBR3 mRNA (PMID 36117858)
- [Paraquat co-treated with Maneb] affects the expression of UBXN7 mRNA (PMID 22563483)
- [Maneb co-treated with Paraquat] results in decreased expression of UCHL1 protein (PMID 23562983)
- [Paraquat co-treated with Maneb] results in decreased expression of UCHL1 mRNA (PMID 18386188)
- [Paraquat co-treated with Maneb] results in increased expression of UCHL5 mRNA (PMID 18386188)
- [Maneb co-treated with Paraquat] results in increased expression of UEVLD mRNA (PMID 36117858)
- [Maneb co-treated with Paraquat] results in decreased expression of UGCG mRNA (PMID 36117858)
- [Maneb co-treated with Paraquat] results in decreased expression of UHRF1BP1L mRNA (PMID 36117858)
- [Maneb co-treated with Paraquat] results in decreased expression of UNC13C mRNA (PMID 36117858)
- [Paraquat co-treated with Maneb] affects the expression of UNC13C mRNA (PMID 22563483)
- [Maneb co-treated with Paraquat] results in increased expression of UNC5D mRNA (PMID 36117858)
- [Paraquat co-treated with Maneb] results in decreased expression of UPF3B mRNA (PMID 18386188)
- Levodopa inhibits the reaction [[Maneb co-treated with Paraquat] results in increased expression of UQCRC1 protein] (PMID 23562983)
- [Maneb co-treated with Paraquat] results in increased expression of UQCRC1 protein (PMID 23562983)
- tetrakis(N-methyl-4-pyridiniumyl)porphine manganese(III) complex inhibits the reaction [[Maneb co-treated with Paraquat] results in increased expression of UQCRC1 protein] (PMID 23562983)
- ST2825 inhibits the reaction [Paraquat results in increased expression of UQCRFS1 protein] (PMID 34811946)
- [Maneb co-treated with Paraquat] results in decreased expression of URB1 mRNA (PMID 36117858)
- [Maneb co-treated with Paraquat] results in decreased expression of USP13 mRNA (PMID 36117858)
- [Maneb co-treated with Paraquat] results in decreased expression of USP28 mRNA (PMID 36117858)
- [Maneb co-treated with Paraquat] results in decreased expression of USP29 mRNA (PMID 36117858)
- [Maneb co-treated with Paraquat] results in decreased expression of USP35 mRNA (PMID 36117858)
- [Paraquat co-treated with Maneb] affects the expression of UTP14B mRNA (PMID 22563483)
- [Maneb co-treated with Paraquat] results in decreased expression of VAMP5 mRNA (PMID 23963992)
- Melatonin inhibits the reaction [[Maneb co-treated with Paraquat] results in decreased expression of VAMP5 mRNA] (PMID 23963992)
- Silymarin inhibits the reaction [[Maneb co-treated with Paraquat] results in decreased expression of VAMP5 mRNA] (PMID 23963992)
- [Maneb co-treated with Paraquat] results in decreased expression of VCPKMT mRNA (PMID 36117858)
- Fingolimod Hydrochloride inhibits the reaction [Paraquat results in increased expression of VEGFA mRNA] (PMID 24893116)
- tetramethylpyrazine inhibits the reaction [Paraquat results in increased expression of VEGFA protein] (PMID 30744607)
- [Maneb co-treated with Paraquat] results in decreased expression of VEGFC mRNA (PMID 36117858)
- VIP protein results in decreased susceptibility to Paraquat (PMID 16999955)
- Cysteamine inhibits the reaction [VNN1 gene mutant form results in decreased susceptibility to Paraquat] (PMID 15282320)
- VNN1 gene mutant form results in decreased susceptibility to Paraquat (PMID 15282320)
- [Maneb co-treated with Paraquat] results in decreased expression of VPS13B mRNA (PMID 36117858)
- [Maneb co-treated with Paraquat] results in decreased expression of VPS37D mRNA (PMID 36117858)
- [Maneb co-treated with Paraquat] results in decreased expression of VPS45 mRNA (PMID 23963992)
- Melatonin inhibits the reaction [[Maneb co-treated with Paraquat] results in decreased expression of VPS45 mRNA] (PMID 23963992)
- [Maneb co-treated with Paraquat] results in decreased expression of VWF mRNA (PMID 36117858)
- [Maneb co-treated with Paraquat] results in increased expression of WASF3 mRNA (PMID 36117858)
- [Maneb co-treated with Paraquat] results in decreased expression of WDR55 mRNA (PMID 36117858)
- [Maneb co-treated with Paraquat] results in decreased expression of WEE1 mRNA (PMID 36117858)
- [Maneb co-treated with Paraquat] results in decreased expression of WFDC18 mRNA (PMID 36117858)
- [Maneb co-treated with Paraquat] results in decreased expression of WFS1 mRNA (PMID 36117858)
- [Maneb co-treated with Paraquat] results in decreased expression of WNK2 mRNA (PMID 36117858)
- [Maneb co-treated with Paraquat] results in decreased expression of WNK3 mRNA (PMID 36117858)
- Xuebijing inhibits the reaction [Paraquat results in increased expression of WNT1 mRNA] (PMID 32462952)
- Xuebijing inhibits the reaction [Paraquat results in increased expression of WNT1 protein] (PMID 32462952)
- [Maneb co-treated with Paraquat] results in decreased expression of WNT7B mRNA (PMID 36117858)
- XPC protein affects the susceptibility to Paraquat (PMID 24084170)
- [Maneb co-treated with Paraquat] results in decreased expression of XYLT1 mRNA (PMID 36117858)
- [Maneb co-treated with Paraquat] results in decreased expression of YJEFN3 mRNA (PMID 36117858)
- [Maneb co-treated with Paraquat] results in decreased expression of ZBTB11 mRNA (PMID 36117858)
- [Maneb co-treated with Paraquat] results in decreased expression of ZBTB40 mRNA (PMID 36117858)
- [Paraquat co-treated with Maneb] affects the expression of ZBTB44 mRNA (PMID 22563483)
- [Maneb co-treated with Paraquat] results in decreased expression of ZCCHC12 mRNA (PMID 36117858)
- [Maneb co-treated with Paraquat] results in decreased expression of ZDBF2 mRNA (PMID 36117858)
- [Maneb co-treated with Paraquat] results in decreased expression of ZDHHC2 mRNA (PMID 36117858)
- [Maneb co-treated with Paraquat] results in decreased expression of ZDHHC5 mRNA (PMID 36117858)
- [Maneb co-treated with Paraquat] results in decreased expression of ZFP131 mRNA (PMID 36117858)
- [Maneb co-treated with Paraquat] results in increased expression of ZFP131 mRNA (PMID 36117858)
- [Maneb co-treated with Paraquat] results in decreased expression of ZFP286 mRNA (PMID 36117858)
- [Maneb co-treated with Paraquat] results in decreased expression of ZFP287 mRNA (PMID 36117858)
- [Maneb co-treated with Paraquat] results in decreased expression of ZFP346 mRNA (PMID 36117858)
- [Paraquat co-treated with Maneb] affects the expression of ZFP580 mRNA (PMID 22563483)
- [Maneb co-treated with Paraquat] results in decreased expression of ZFP626 mRNA (PMID 36117858)
- [Maneb co-treated with Paraquat] results in decreased expression of ZFP874A mRNA (PMID 36117858)
- [Maneb co-treated with Paraquat] results in decreased expression of ZFP941 mRNA (PMID 36117858)
- [Maneb co-treated with Paraquat] results in decreased expression of ZFYVE28 mRNA (PMID 36117858)
- [Paraquat co-treated with Maneb] affects the expression of ZHX3 mRNA (PMID 22563483)

Effects on cell and tissue processes:
- [Cyclophosphamide co-treated with Methylprednisolone] inhibits the reaction [[Paraquat affects 4-hydroxyproline metabolic process] which results in increased abundance of Hydroxyproline], in Serum (PMID 33737140)
- Paraquat affects 4-hydroxyproline metabolic process, in Serum (PMID 33737140)
- [Paraquat affects 4-hydroxyproline metabolic process] which results in increased abundance of Hydroxyproline, in Serum (PMID 33737140)
- sodium boranocarbonate inhibits the reaction [[Paraquat affects 4-hydroxyproline metabolic process] which results in increased abundance of Hydroxyproline], in Serum (PMID 33737140)
- tricarbonylchloro(glycinato)ruthenium(II) inhibits the reaction [[Paraquat affects 4-hydroxyproline metabolic process] which results in increased abundance of Hydroxyproline], in Serum (PMID 33737140)
- AKT2 protein affects the reaction [Paraquat results in decreased aconitate hydratase activity], in Heart, Mitochondria (PMID 28115273)
- Paraquat results in decreased aconitate hydratase activity, in Heart, Mitochondria (PMID 28115273)
- Paraquat results in increased activation of protein kinase B activity, in Brain (PMID 27111068)
- [Paraquat results in decreased acylglycerol homeostasis] which results in increased abundance of Glycerides, in Mesencephalon (PMID 36108500)
- [ARL6IP5 protein affects the susceptibility to Paraquat] which affects adult locomotory behavior, in Substantia Nigra (PMID 28428137)
- Paraquat inhibits the reaction [[Antimycin A co-treated with Rotenone] results in decreased aerobic respiration], in Cartilage, Articular, Chondrocytes, Cells, Cultured (PMID 26108578)
- Paraquat inhibits the reaction [Carbonyl Cyanide p-Trifluoromethoxyphenylhydrazone results in increased aerobic respiration], in Cartilage, Articular, Chondrocytes, Cells, Cultured (PMID 26108578)
- Paraquat inhibits the reaction [Oligomycins results in decreased aerobic respiration], in Cartilage, Articular, Chondrocytes, Cells, Cultured (PMID 26108578)
- Paraquat results in decreased aerobic respiration, in Cartilage, Articular, Chondrocytes, Cells, Cultured (PMID 26108578)
- Paraquat results in increased apoptotic chromosome condensation, in Substantia Nigra, Neurons (PMID 29071302)
- 3-methyladenine inhibits the reaction [Paraquat results in increased apoptotic process], in Brain, Lateral Ventricles, Neural Stem Cells, Cells, Cultured (PMID 30171970)
- CTNNB1 mutant form promotes the reaction [Paraquat results in increased apoptotic process], in Hepatocytes, Cell Line (PMID 23620592)
- CTNNB1 protein inhibits the reaction [Paraquat results in increased apoptotic process], in Hepatocytes, Cell Line (PMID 23620592)
- FOXO3 mutant form inhibits the reaction [CTNNB1 mutant form promotes the reaction [Paraquat results in increased apoptotic process]], in Hepatocytes, Cell Line (PMID 23620592)
- FOXO3 mutant form inhibits the reaction [Paraquat results in increased apoptotic process], in Hepatocytes, Cell Line (PMID 23620592)
- Lithium Chloride inhibits the reaction [Paraquat results in increased apoptotic process], in Brain, Lateral Ventricles, Neural Stem Cells, Cells, Cultured (PMID 30171970)
- Paraquat results in increased apoptotic process, in Hepatocytes, Cell Line (PMID 23620592)
- Paraquat results in increased apoptotic process, in Pulmonary Alveoli, Epithelial Cells (PMID 26935021)
- Paraquat results in increased apoptotic process, in Lung (PMID 28480221, 35430322, 38763349)
- Paraquat results in increased apoptotic process, in Brain, Lateral Ventricles, Neural Stem Cells, Cells, Cultured (PMID 30171970)
- Paraquat results in increased apoptotic process, in Alveolar Epithelial Cells, Cell Line (PMID 32741895)
- Paraquat results in increased apoptotic process, in Substantia Nigra, Cells (PMID 29071302)
- Paraquat results in increased apoptotic process, in Hippocampus, Cell Line, Transformed (PMID 26447207)
- Paraquat results in increased apoptotic process, in Embryo, Mammalian, Fibroblasts (PMID 25628599)
- Paraquat results in increased apoptotic process, in Microglia, Cell Line, Transformed (PMID 34863858)
- Paraquat results in increased apoptotic process, in Jejunum (PMID 34811946)
- SIRT1 protein inhibits the reaction [Paraquat results in increased apoptotic process], in Pulmonary Alveoli, Epithelial Cells (PMID 26935021)
- ST2825 inhibits the reaction [Paraquat results in increased apoptotic process], in Jejunum (PMID 34811946)
- SYT1 protein affects the reaction [Paraquat results in increased apoptotic process], in Lung (PMID 35430322)
- T0901317 inhibits the reaction [Paraquat results in increased apoptotic process], in Lung (PMID 28480221)
- U 0126 inhibits the reaction [Paraquat results in increased apoptotic process], in Lung (PMID 38763349)
- Paraquat results in decreased ATP biosynthetic process, in Corpus Striatum, Cells, Cultured (PMID 24634145)
- Paraquat affects ATP metabolic process, in Jejunum (PMID 34811946)
- [Paraquat affects ATP metabolic process] which results in decreased abundance of Adenosine Triphosphate, in Jejunum (PMID 34811946)
- Paraquat results in decreased autolysosome, in Lung (PMID 30744607)
- tetramethylpyrazine inhibits the reaction [Paraquat results in decreased autolysosome], in Lung (PMID 30744607)
- Lithium Chloride inhibits the reaction [Paraquat results in increased autophagosome], in Brain, Lateral Ventricles, Neural Stem Cells, Cells, Cultured (PMID 30171970)
- [Paraquat affects autophagosome assembly] which results in increased autophagosome, in Jejunum (PMID 34811946)
- Paraquat results in decreased autophagosome, in Lung (PMID 30744607)
- Paraquat results in increased autophagosome, in Brain, Lateral Ventricles, Neural Stem Cells, Cells, Cultured (PMID 30171970)
- ST2825 promotes the reaction [[Paraquat affects autophagosome assembly] which results in increased autophagosome], in Jejunum (PMID 34811946)
- tetramethylpyrazine inhibits the reaction [Paraquat results in decreased autophagosome], in Lung (PMID 30744607)
- Paraquat results in increased autophagosome assembly, in Jejunum (PMID 34811946)
- Paraquat results in increased autophagosome organization, in Keratinocytes, Cells, Cultured (PMID 28012437)
- Paraquat results in decreased autophagy, in Lung (PMID 30744607)
- Paraquat results in increased autophagy, in Myocytes, Cardiac (PMID 27246695)
- tetramethylpyrazine inhibits the reaction [Paraquat results in decreased autophagy], in Lung (PMID 30744607)
- TLR4 protein affects the reaction [Paraquat results in increased autophagy], in Myocytes, Cardiac (PMID 27246695)
- HFE protein alternative form affects the reaction [Paraquat results in increased beta-galactosidase activity], in Astrocytes, Cells, Cultured (PMID 32540480)
- Paraquat results in increased beta-galactosidase activity, in Astrocytes, Cells, Cultured (PMID 32540480)
- Paraquat affects biological process involved in symbiotic interaction, in Digestive System (PMID 34863722)
- AKT2 protein affects the reaction [Paraquat affects calcium ion homeostasis], in Myocytes, Cardiac (PMID 28115273)
- Paraquat affects calcium ion homeostasis, in Myocytes, Cardiac (PMID 28115273)
- 3-methyladenine inhibits the reaction [Paraquat results in decreased cardiac muscle cell contraction], in Myocytes, Cardiac (PMID 25092649)
- bafilomycin A1 promotes the reaction [Paraquat results in decreased cardiac muscle cell contraction], in Myocytes, Cardiac (PMID 25092649)
- dorsomorphin inhibits the reaction [Paraquat results in decreased cardiac muscle cell contraction], in Myocytes, Cardiac (PMID 25092649)
- Paraquat results in decreased cardiac muscle cell contraction, in Myocytes, Cardiac (PMID 25092649)
- PRKAA2 gene mutant form inhibits the reaction [Paraquat results in decreased cardiac muscle cell contraction], in Myocytes, Cardiac (PMID 25092649)
- Sirolimus promotes the reaction [Paraquat results in decreased cardiac muscle cell contraction], in Myocytes, Cardiac (PMID 25092649)
- Levodopa inhibits the reaction [[Maneb co-treated with Paraquat] results in increased cell activation], in Substantia Nigra, Microglia (PMID 23562983)
- [Maneb co-treated with Paraquat] results in increased cell activation, in Substantia Nigra, Microglia (PMID 23562983)
- Minocycline inhibits the reaction [[Maneb co-treated with Paraquat] results in increased cell activation], in Substantia Nigra, Microglia (PMID 23562983)
- tetrakis(N-methyl-4-pyridiniumyl)porphine manganese(III) complex inhibits the reaction [[Maneb co-treated with Paraquat] results in increased cell activation], in Substantia Nigra, Microglia (PMID 23562983)
- acetovanillone inhibits the reaction [[Maneb co-treated with Paraquat] results in increased cell death], in Brain Stem, Locus Coeruleus, Adrenergic Neurons (PMID 28202386)
- acetovanillone inhibits the reaction [[Paraquat co-treated with Maneb] results in increased cell death], in Pars Compacta, Dopaminergic Neurons (PMID 30797899)
- Acetylcysteine inhibits the reaction [Paraquat results in increased cell death], in Embryo, Mammalian, Fibroblasts (PMID 25628599)
- ARL6IP5 protein affects the reaction [Paraquat results in increased cell death], in Neurons, Cell Line, Tumor (PMID 28428137)
- BAK1 protein affects the reaction [Paraquat results in increased cell death], in Pars Compacta, Neurons (PMID 18056701)
- [BAK1 protein affects the susceptibility to Paraquat] which affects cell death, in Hair Cells, Auditory, Inner (PMID 33900547)
- [BAK1 protein affects the susceptibility to Paraquat] which affects cell death, in Hair Cells, Auditory, Outer (PMID 33900547)
- [HFE protein alternative form affects the susceptibility to Paraquat] which affects cell death, in Astrocytes, Cells, Cultured (PMID 32540480)
- [Maneb co-treated with Paraquat] results in increased cell death, in Brain Stem, Locus Coeruleus, Adrenergic Neurons (PMID 28202386)
- N-(2-(2-methoxy-6H-dipyrido(2,3-a-3,2-e)pyrrolizin-11-yl)ethyl)-2-furamide affects the reaction [Paraquat results in increased cell death], in Breast, Epithelial Cells, Cell Line (PMID 22289031)
- NQO2 protein affects the reaction [N-(2-(2-methoxy-6H-dipyrido(2,3-a-3,2-e)pyrrolizin-11-yl)ethyl)-2-furamide affects the reaction [Paraquat results in increased cell death]], in Breast, Epithelial Cells, Cell Line (PMID 22289031)
- [Paraquat co-treated with Maneb] results in increased cell death, in Pars Compacta, Dopaminergic Neurons (PMID 30797899)
- Paraquat results in increased cell death, in Macrophages, Cell Line (PMID 25338942)
- Paraquat results in increased cell death, in Retinal Pigment Epithelium, Cell Line, Transformed (PMID 26847702)
- Paraquat results in increased cell death, in Neurons, Cell Line, Tumor (PMID 28428137)
- Paraquat results in increased cell death, in Breast, Epithelial Cells, Cell Line (PMID 22289031)
- Paraquat results in increased cell death, in Astrocytes, Cells, Cultured (PMID 21219333)
- Paraquat results in increased cell death, in Pars Compacta, Neurons (PMID 18056701)
- Paraquat results in increased cell death, in Embryo, Mammalian, Fibroblasts (PMID 25628599)
- PER2 protein inhibits the reaction [PER2 protein mutant form inhibits the reaction [Paraquat results in increased cell death]], in Embryo, Mammalian, Fibroblasts (PMID 25628599)
- PER2 protein inhibits the reaction [[PER2 protein mutant form results in decreased susceptibility to Paraquat] which results in decreased cell death], in Embryo, Mammalian, Fibroblasts (PMID 25628599)
- PER2 protein mutant form inhibits the reaction [Paraquat results in increased cell death], in Embryo, Mammalian, Fibroblasts (PMID 25628599)
- [PER2 protein mutant form results in decreased susceptibility to Paraquat] which results in decreased cell death, in Embryo, Mammalian, Fibroblasts (PMID 25628599)
- 3-methyladenine inhibits the reaction [Paraquat results in decreased cell growth], in Brain, Lateral Ventricles, Neural Stem Cells, Cells, Cultured (PMID 30171970)
- Lithium Chloride inhibits the reaction [Paraquat results in decreased cell growth], in Brain, Lateral Ventricles, Neural Stem Cells, Cells, Cultured (PMID 30171970)
- Paraquat results in decreased cell growth, in Brain, Lateral Ventricles, Neural Stem Cells, Cells, Cultured (PMID 30171970)
- Buthionine Sulfoximine inhibits the reaction [Docosahexaenoic Acids inhibits the reaction [Paraquat results in decreased cell population proliferation]], in Substantia Nigra, Cell Line (PMID 25545062)
- Carmustine inhibits the reaction [Docosahexaenoic Acids inhibits the reaction [Paraquat results in decreased cell population proliferation]], in Substantia Nigra, Cell Line (PMID 25545062)
- Docosahexaenoic Acids inhibits the reaction [Paraquat results in decreased cell population proliferation], in Substantia Nigra, Cell Line (PMID 25545062)
- Lithium Chloride inhibits the reaction [Paraquat results in decreased cell population proliferation], in Brain, Lateral Ventricles, Neural Stem Cells, Cells, Cultured (PMID 30171970)
- NME1 protein affects the reaction [Paraquat results in increased cell population proliferation], in Liver, Hepatocytes (PMID 28077425)
- Paraquat results in decreased cell population proliferation, in Substantia Nigra, Cell Line (PMID 25545062)
- Paraquat results in decreased cell population proliferation, in BALB 3T3 Cells (PMID 26159257)
- Paraquat results in decreased cell population proliferation, in Brain, Lateral Ventricles, Neural Stem Cells, Cells, Cultured (PMID 30171970)
- Paraquat results in increased cell population proliferation, in Liver, Hepatocytes (PMID 28077425)
- Paraquat affects cellular calcium ion homeostasis, in Myocytes, Cardiac (PMID 27246695)
- TLR4 protein affects the reaction [Paraquat affects cellular calcium ion homeostasis], in Myocytes, Cardiac (PMID 27246695)
- Paraquat results in increased cellular detoxification of hydrogen peroxide, in Embryo, Mammalian, Fibroblasts (PMID 22308036)
- Cyclophosphamide inhibits the reaction [Paraquat results in increased cellular extravasation], in Kidney (PMID 36031164)
- Dexamethasone inhibits the reaction [Paraquat results in increased cellular extravasation], in Kidney (PMID 36031164)
- Paraquat results in increased cellular extravasation, in Kidney (PMID 36031164)
- Acetylcysteine inhibits the reaction [Paraquat results in decreased cellular metabolic process], in Embryo, Mammalian, Fibroblasts (PMID 25628599)
- HFE protein alternative form affects the reaction [Paraquat results in decreased cellular metabolic process], in Astrocytes, Cells, Cultured (PMID 32540480)
- Paraquat affects cellular metabolic process, in Microglia, Cell Line, Transformed (PMID 34863858)
- Paraquat results in decreased cellular metabolic process, in Astrocytes, Cells, Cultured (PMID 32540480)
- Paraquat results in decreased cellular metabolic process, in Alveolar Epithelial Cells, Cell Line (PMID 32741895)
- Paraquat results in decreased cellular metabolic process, in Hippocampus, Cell Line, Transformed (PMID 26447207)
- Paraquat results in decreased cellular metabolic process, in Embryo, Mammalian, Fibroblasts (PMID 25628599)
- Paraquat results in decreased cellular metabolic process, in Tail, Skin, Fibroblasts, Cells, Cultured (PMID 25250048)
- Paraquat results in decreased cellular metabolic process, in RAW 264.7 Cells (PMID 34455893)
- PIGL protein affects the reaction [Paraquat results in decreased cellular metabolic process], in Tail, Skin, Fibroblasts, Cells, Cultured (PMID 25250048)
- [PIGL protein affects the susceptibility to Paraquat] which affects cellular metabolic process, in Tail, Skin, Fibroblasts, Cells, Cultured (PMID 25250048)
- sulforaphane affects the reaction [HFE protein alternative form affects the reaction [Paraquat results in decreased cellular metabolic process]], in Astrocytes, Cells, Cultured (PMID 32540480)
- sulforaphane inhibits the reaction [Paraquat results in decreased cellular metabolic process], in Astrocytes, Cells, Cultured (PMID 32540480)
- Tretinoin affects the reaction [HFE protein alternative form affects the reaction [Paraquat results in decreased cellular metabolic process]], in Astrocytes, Cells, Cultured (PMID 32540480)
- ATG7 protein affects the reaction [Paraquat results in increased cellular response to DNA damage stimulus], in Keratinocytes, Cells, Cultured (PMID 28012437)
- crocin inhibits the reaction [Paraquat results in increased cellular response to DNA damage stimulus], in Testis (PMID 31911963)
- Paraquat results in increased cellular response to DNA damage stimulus, in Keratinocytes, Cells, Cultured (PMID 28012437)
- Paraquat results in increased cellular response to DNA damage stimulus, in Testis (PMID 31911963)
- [XPC protein affects the susceptibility to Paraquat] which affects cellular response to DNA damage stimulus, in Liver (PMID 24084170)
- Benserazide analog affects the reaction [DNM1L protein affects the reaction [pseudoisocyanine inhibits the reaction [[[Dithionite results in increased reduction of Paraquat] which results in increased cellular response to paraquat] which results in increased uptake of Paraquat]]], in Astrocytes, Cell Line, Tumor (PMID 35511227)
- [Dithionite results in increased reduction of Paraquat] which results in increased cellular response to paraquat, in Astrocytes, Cell Line, Tumor (PMID 35511227)
